MNXR181508: alcohol dehydrogenase [NAD(P)+]

Reaction: (+)-trans-verbenol + NADP(+) = (S)-(-)-citronellal + NADPH
Not balanced or not checked.
EC numbers: 1.1.1.71 (alcohol dehydrogenase [NAD(P)(+)])

The same reaction in each source database:
- ModelSEED rxn36182 (alcohol dehydrogenase [NAD(P)+]; ALCOHOL-DEHYDROGENASE-NADP+-RXN.c.metaexp.CPD-7986_CPD-8833_NADP_NADPH; alcohol dehydrogenase [NAD(P)]; alcohol:NAD(P)+ oxidoreductase; aldehyde reductase (NADPH/NADH); retinal reductase): NADP + 3 H+ + (+)-trans-verbenol = NADPH + (S)-(-)-Citronellal
